DISTINCT SPECTRUM OF COPY NUMBER ABERRATIONS IN PAEDIATRIC HIGH GRADE GLIOMAS
A DISTINCT SPECTRUM OF COPY NUMBER ABERRATIONS IN PAEDIATRIC HIGH GRADE GLIOMAS. Dorine A Bax, et al. Clin Cancer Res. ;16(13):3368-3377. PMC2896553, F6

Signalling pathway heatmap of interactions defined by the TCGA (). Genes with amplifications are shown in red, genes with focal deletion are shown in blue. The overall frequency of copy number alteration in paediatric high grade glioma for each pathway is listed, and is significantly lower than in adults (25% RTK/PI3K, 19% p53 and 22% RB versus 59%, 70% and 66% for adult glioblastoma respectively).

Automatic matches of the figure's words to Homo sapiens gene names (unchecked): NRAS, PEPE, SPEN, PSCA, ATM
